Data on one enzyme class from the literature (BRENDA) (part 3 of 4)
Reaction: 3,3',5-triiodo-L-thyronine + Iodide + acceptor + H+ = L-thyroxine + reduced acceptor
Function in Mus musculus: physiological function (increase of thyroid hormone in cochlea by type 2 deiodinase, resulting in impairment of 3,3',5-triiodo-L-thyronine, before the onset of hearing) [Ng 2009]; physiological function (Dio2 up-regulation is involved in cardiac remodelling in dilated cardiomyopathy through activating the thyroid hormone-signalling pathways involving Akt and p38 MAPK) [Wang 2010]; malfunction (after injury regeneration markedly delays in muscles of mice null for the gene encoding type 2 deiodinase, despite normal circulating 3,5,3'-triiodo-L-thyronine concentrations, Dio2-deficient mice show muscle-specific hypothyroidism) [Dentice 2010]; physiological function (type 2 deiodinase is essential for normal mouse myogenesis and muscle regeneration) [Dentice 2010]; malfunction (bones from adult type 2 iodothyronine deiodinase-knockout mice have reduced toughness and are brittle, displaying an increased susceptibility to fracture. This phenotype is characterized by a 50% reduction in bone formation and a generalized increase in skeletal mineralization) [Bassett 2010]; physiological function (type 2 iodothyronine deiodinase plays a role in the optimization of bone strength and mineralization and is essential for normal osteoblast function) [Bassett 2010]; physiological function muscle thyronine deiodinase produces physiologically relevant amounts of 3,5,3'-triiodothyronine that can play an important role in muscle thermogenesis and metabolic regulation [Ramadan 2011]; physiological function (enzyme knock-out mice exhibit greater susceptibility to ventilator-induced lung injury than wild-type mice, as evidenced by poorer alveoli integrity and quantified by lung chemokine and cytokine mRNA induction) [Barca-Mayo 2011]
Expression in Mus musculus: up-regulated (increase of expression levels postnatal until day 8) [Ng 2009]; down-regulated (decrease of liver type 1 deiodinase levels after infection only in wild-type mice, low expression levels in type 3 deiodinase knockout mice) [Boelen 2009]; down-regulated (decrease of pituitary type 2 deiodinase levels after infection) [Boelen 2009]; down-regulated (expression of the Dio1 gene is dependent on HNF4alpha expression, the Dio1 promoter is directly regulated by HNF4alpha) [Ohguchi 2008]; up-regulated (expression of the Dio1 gene is dependent on HNF4alpha expression, the Dio1 promoter is directly regulated by HNF4alpha, the Krüppel-like transcription factor 9, KLF9, functions together with HNF4alpha and GATA4 to synergistically activate the promoter through direct interaction between these transcriptional factors) [Ohguchi 2008]; down-regulated (caloric restriction decreases activity in white fat) [Macek Jilkova 2010]; up-regulated (activity in white fat is stimulated by a high-fat diet, leptin injections increases activity) [Macek Jilkova 2010]; up-regulated (type 2 iodothyronine deiodinase (Dio2) is up-regulated in dilated cardiomyopathy mice hearts whereas the expression of type 1 iodothyronine deiodinase remains unchanged. Dio2 gene expression is also markedly up-regulated in the mice hearts developing similar eccentric hypertrophy after myocardial infarction) [Wang 2010]; up-regulated (type 2 deiodinase is induced in muscle regeneration, forkhead box O3 is a key molecule inducing type 2 deiodinase expression) [Dentice 2010]
Localisation in Mus musculus: microsome [Koehrle 2002]; membrane [Piehl 2008]; sarcoplasmic reticulum [Ramadan 2011]
Source tissue in Mus musculus: liver [Yu 2000, Santini 1992a, Boelen 2009, Ohguchi 2008, Macek Jilkova 2010, Wang 2010, Piehl 2008]; adipocyte (isozyme type II) [Koehrle 2002]; brain (isozyme type II) [Koehrle 2002]; brown adipose tissue (isozyme type II) [Koehrle 2002]; epithelium (of kidney, isozyme type I) [Koehrle 2002]; glial cell (isozyme type II) [Koehrle 2002]; harderian gland (isozyme type II vertebrata) [Koehrle 2002]; heart (isozyme type I) [Koehrle 2002]; kidney (isozyme type I) [Koehrle 2002]; liver (isozyme type I) [Koehrle 2002]; pineal gland (isozyme type II) [Koehrle 2002]; pituitary gland (anterior, isozyme type II, isozyme type I) [Koehrle 2002]; placenta (isozyme type II) [Koehrle 2002]; skin (isozyme type II) [Koehrle 2002]; tanycyte (isozyme type II) [Koehrle 2002]; thymus (isozyme type II) [Koehrle 2002]; thyroid gland (isozyme types I and II) [Koehrle 2002]; colon (low level of activity) [Song 2000]; duodenum (low level of activity) [Song 2000]; heart (low level of activity) [Song 2000]; kidney (low level of activity) [Song 2000]; liver (low level of activity) [Song 2000]; lung (low level of activity) [Song 2000]; mammary gland [Song 2000]; prostate (low level of activity) [Song 2000]; testis (low level of activity) [Song 2000]; cochlea [Ng 2009]; pup [Ng 2009]; hypothalamus [Boelen 2009]; pituicyte [Boelen 2009]; kidney [Ohguchi 2008, Macek Jilkova 2010]; pituitary gland [Macek Jilkova 2010]; thyroid gland [Macek Jilkova 2010]; white adipose tissue [Macek Jilkova 2010]; brain [Wang 2010]; heart [Wang 2010]; myocardium [Wang 2010]; C2C12 cell [Dentice 2010]; muscle [Dentice 2010]; muscle progenitor cell (high expression) [Dentice 2010]; myoblast [Dentice 2010]; osteoblast (the enzyme is restricted to mature primary osteoblasts) [Bassett 2010]
Subunits in Mus musculus: substrate binding unit type I 29 kD, SDS-PAGE [Santini 1992a]
pH optimum in Mus musculus: 7.2 (assay at) [Boelen 2009]; 7.2 (activity assay) [Ohguchi 2008]; 7.4 (assay at) [Piehl 2008]
Temperature optimum in Mus musculus: 37 °C (activity assay) [Ohguchi 2008]; 37 °C (assay at) [Piehl 2008]
Cloning in Mus musculus: isozyme type I, mapping on chromosome 4 [Koehrle 2002]; a promoter reporter gene for a luciferase assay is constructed [Ohguchi 2008]
Application in Mus musculus: medicine (exposure of animals to ventilator-induced lung injury leads to ignificant increases in enzyme immunorectivity and activity. Treatment of knock-out mice with 3,3',5-triiodothyronine reverses many of the lung chemokine and cytokine profiles seen in response to ventilator-induced lung injury) [Barca-Mayo 2011]
Reaction and mechanism in Rattus sp.: 3,3',5-triiodo-L-thyronine + iodide + acceptor + H+ = L-thyroxine + reduced acceptor (reaction mechanism of thyronine 5'-deiodinase) [Visser 1980]; 3,3',5-triiodo-L-thyronine + iodide + acceptor + H+ = L-thyroxine + reduced acceptor (type III, inner (tyrosyl) ring deiodination) [Visser 1980, Leonard 2000]; 3,3',5-triiodo-L-thyronine + iodide + acceptor + H+ = L-thyroxine + reduced acceptor (type II, outer ring (phenolic) deiodination) [Visser 1980, Leonard 1990, Leonard 2000, Sharifi 1992]; 3,3',5-triiodo-L-thyronine + iodide + acceptor + H+ = L-thyroxine + reduced acceptor (type I, outer ring (phenolic) deiodination) [Visser 1980, Leonard 2000, Sharifi 1992]
Natural substrates and products in Rattus sp.: 3,3',5'-triiodothyronine + AH2 -> 3,3'-diiodothyronine + iodide + A + H+ (isoenzyme type I) [Visser 1980, Leonard 1990, Leonard 2000, Yu 2000, Sharifi 1992, Safran 1991, Berry 1991, Garcia-Macias 1994, Orozco 1997, Santini 1992a]; 3,3',5-triiodothyronine + AH2 -> 3,3'-diiodothyronine + iodide + A + H+ (isoenzyme type II and type III) [Visser 1980, Berry 1991]; 3,3',5-triiodothyronine + AH2 -> 3,5-diiodothyronine + iodide + A + H+ [Visser 1980]; L-thyroxine + AH2 -> 3,3',5-triiodothyronine + iodide + A + H+ (thyronine 5'-deiodinase type II) [Visser 1980, Orozco 1997, Molinero 1995, Osuna 1993]; L-thyroxine + AH2 -> 3,3',5'-triiodothyronine + iodide + A + H+ (idothyronine 5'-deiodinase type I) [Visser 1980, Orozco 1997]; L-thyroxine + AH2 -> 3,3',5-triiodothyronine + iodide + A + H+ [Burmeister 1997]; 3,3',5'-triiodothyronine + AH2 -> 3,3'-diiodothyronine + iodide + A + H+ [Mori 1991]; L-thyroxine + AH2 -> 3,3',5'-triiodothyronine + iodide + A + H+ [Mori 1991]
Substrates and products in Rattus sp.: 3,3',5-triiodothyronine + AH2 -> 3,3'-diiodothyronine + iodide + A + H+ [Visser 1980, Berry 1991]; L-thyroxine + AH2 -> 3,3',5'-triiodothyronine + iodide + A + H+ (thyronine 5-deiodinase type) [Visser 1980]; L-thyroxine + AH2 -> 3,3',5'-triiodothyronine + iodide + A + H+ (type II) [Osuna 1993]
Activators (+) in Rattus sp.: reduced thiols [Goswami 1982, Sharifi 1992, Orozco 1997]; phospholipid required [Leonard 1981]; EDTA [Visser 1980]; reduced thiols (e.g. dithiothreitol) [Visser 1980, Leonard 2000, Mori 1991]; reduced thiols (e.g. ethanethiol, glutathione) [Visser 1980]; thyroid hormone L-thyroxine and 3,3',5'-triiodothyronine (extra-nuclear site of action) [Leonard 1990]; dithiothreitol (high concentrations of cofactor increases type I activity) [Leonard 2000, Sharifi 1992, Berry 1991, Mori 1991]; hypothyroidism enhances type II activity and decreases type I activity [Sharifi 1992, Garcia-Macias 1994, Burmeister 1997, Molinero 1995, Osuna 1993]; thiol cofactor reaction stimulation reduced in type I mutant with exchange of selenocysteine by cysteine [Berry 1991]; isoproterenol (type II) [Garcia-Macias 1994, Molinero 1995]; thyroid hormone L-thyroxine and 3,3',5'-triiodothyronine (type I) [Burmeister 1997]; no effect of insulin and dexamethasone on type I activity [Mori 1991]; dithiothreitol (high concentrations increase type II activity) [Molinero 1995]
Inhibitors (-) in Rattus sp.: coumarin (anticoagulants) [Goswami 1982]; dicoumarol [Goswami 1982]; salicylate [Goswami 1982]; warfarin [Goswami 1982]; 2-Thiouracil [Visser 1980, Ericksen 1981]; 6-Propyl-2-thiouracil (inhibits selectively only thyronine 5'-deiodinase type I activity not type II activity) [Visser 1980, Sharifi 1992, Garcia-Macias 1994, Mori 1991, Molinero 1995]; 3,3',5'-triiodothyronine blocks 5'-deiodination of L-thyroxine blocks 5'-deiodination of 3,3',5'-triiodothyronine [Visser 1980, Berry 1991, Mori 1991]; SH-group blocking reagents [Visser 1980]; Insulin (inhibits enzyme expression in glial cell culture) [Leonard 1990]; L-thyroxine inhibited competitively 3,3',5'-triiodothyronine utilization of isoenzyme type II [Leonard 2000]; interleukin 1 and interleukin 6 (interleukins are competing for transcriptional coactivators and inhibit thyronine 5'-deiodinase induction by 3,3',5-triiodothyronine) [Yu 2000]; ipanoic acid [Sharifi 1992]; N-bromoacetyl-L-thyroxine (i.e. BrAc-3,3',5-triiodothyronine, all isoenzymes) [Safran 1991]; 6-Propyl-2-thiouracil (competes with thiol cofactor; type I mutant with exchange of selenocysteine by cystein is 300fold less sensitive) [Berry 1991]; ipanoic acid (type II) [Garcia-Macias 1994, Molinero 1995]; propanolol (type II) [Garcia-Macias 1994]; 6-Propyl-2-thiouracil [Orozco 1997]; aurothioglucose (type I, selenium-containing enzyme, competitive) [Santini 1992a]; Soybean phospholipids (competition with microsomal lipids) [Goswami 1992]
KM in Rattus sp.: 0.003 mM for thyroxine [Ericksen 1981]; 0.0067 mM for 3,3',5'-triiodothyronine (recombinant isoenzyme D2 (type II) from induced brain astrocytes with cosubstrate dithiothreitol KM: 18 mM) [Leonard 2000]; 0.1 mM for 3,3',5'-triiodothyronine (type I) [Sharifi 1992]; 0.1 mM for 3,3',5'-triiodothyronine (DTT 20 mM) [Sharifi 1992]; 0.25 mM for 3,3',5'-triiodothyronine (type I) [Berry 1991]; 0.25 mM for 3,3',5'-triiodothyronine (DTT 30 mM) [Berry 1991]; 2.7 mM for 3,3',5'-triiodothyronine (type I mutant, exchange of selenocysteine by cysteine) [Berry 1991]; 0.001-0.005 mM for L-thyroxine (type II) [Garcia-Macias 1994]; 0.21 mM for 3,3',5'-triiodothyronine (type I) [Santini 1992a]; 0.21 mM for 3,3',5'-triiodothyronine (DTT 10 mM) [Santini 1992a]; 0.065 mM for 3,3',5'-triiodothyronine (DTT 10 mM) [Mori 1991]; 0.065 mM for 3,3',5'-triiodothyronine (type I, myocardial) [Mori 1991]; 0.009 mM for L-thyroxine (DTT 20 mM) [Molinero 1995]; 0.009 mM for L-thyroxine (type II, thymus) [Molinero 1995]; 0.009 mM for L-thyroxine (0.0105 mM during hypothyroidism) [Molinero 1995]
kcat in Rattus sp.: 0.000467 s-1 for 3,3',5'-triiodothyronine [Leonard 1990]; 0.00107 s-1 for 3,3',5'-triiodothyronine (in hypothyroid medium) [Leonard 1990]
Specific activity in Rattus sp.: 0.2 µmol/min/mg (isoenzyme D2 (type II) in cerebral cortex) [Leonard 2000]; 2 µmol/min/mg (isoenzyme D2 (type II) induced in cultured astrocytes) [Leonard 2000]
Localisation in Rattus sp.: microsome [Goswami 1982, Sharifi 1992]; membrane [Leonard 1981]; membrane (bound, type II integral in neurolemmal membranes) [Leonard 1990, Leonard 2000]; membrane (isoenzyme type I and type II are both integral membrane proteins) [Safran 1991]; microsome (type I) [Berry 1991]; membrane (type II in membranes of stromal cells and thymocytes) [Molinero 1995]
Source tissue in Rattus sp.: kidney [Goswami 1982, Leonard 1981, Colquhoun 1984, Visser 1980, Garcia-Macias 1994]; liver [Colquhoun 1984, Visser 1980, Yu 2000, Santini 1992a, Goswami 1992]; thyroid gland [Ericksen 1981]; glial cell (i.e. brain astrocytes in culture) [Leonard 1990, Leonard 2000]; glial cell (measurable activity only during induction with bt2cAMP) [Leonard 1990]; brain (isoenzyme D2) [Leonard 2000, Burmeister 1997]; glial cell (isoenzyme type II (D2)) [Leonard 2000]; kidney (isoenzyme type I (D1)) [Leonard 2000]; liver (isoenzyme typ I (D1)) [Leonard 2000]; brain (thyronine 5'-deiodinase type II) [Sharifi 1992, Garcia-Macias 1994, Burmeister 1997, Osuna 1993]; brown adipose tissue (thyronine 5'-deiodinase type II) [Sharifi 1992, Garcia-Macias 1994, Burmeister 1997, Osuna 1993]; glial cell (thyronine 5'-deiodinase type II) [Sharifi 1992]; hypophysis (thyronine 5'-deiodinase type II) [Sharifi 1992, Garcia-Macias 1994, Burmeister 1997, Osuna 1993]; kidney (thyronine 5'-deiodinase type I) [Sharifi 1992, Berry 1991]; liver (thyronine 5'-deiodinase type I) [Sharifi 1992, Berry 1991, Garcia-Macias 1994, Orozco 1997]; thyroid gland (thyronine 5'-deiodinase type I) [Sharifi 1992, Berry 1991]; glial cell [Safran 1991]; harderian gland (thyronine 5'-deiodinase type II) [Garcia-Macias 1994, Osuna 1993]; keratinocyte (thyronine 5'-deiodinase type II) [Garcia-Macias 1994]; pineal gland (thyronine 5'-deiodinase type II) [Garcia-Macias 1994, Osuna 1993]; myocardium (thyronine 5'-deiodinase type I) [Mori 1991]; no type II activity in spleen [Molinero 1995]; thymus (thyronine 5'-deiodinase type II) [Molinero 1995]
Post-translational modification in Rattus sp.: no glycoprotein (no glycosylation of substrate binding subunits of both isoenzymes) [Safran 1991]
Variants in Rattus sp.: exchange selenocysteine to cysteine by site-directed mutagenesis of isoenzyme type I [Berry 1991]
Subunits in Rattus sp.: several subunits, thereof 1 * 29000 substrate binding subunit + 1 * 60000 cAMP-activation subunit + unknown number of other subunits, sequence analysis [Leonard 2000]; substrate binding subunit of multimeric isoenzyme type I has 27 kD and of multimeric isoenzyme type II 29 kD, SDS-PAGE [Safran 1991]; substrate binding unit type I 29 kD, SDS-PAGE [Santini 1992a]
Molecular weight in Rattus sp.: 49900 Da (gel filtration) [Leonard 1981]; 29000 Da (several subunits, thereof 1 * 29000 substrate binding subunit + 1 * 60000 cAMP-activation subunit + unknown number of other subunits, sequence analysis) [Leonard 2000]; 60000 Da (several subunits, thereof 1 * 29000 substrate binding subunit + 1 * 60000 cAMP-activation subunit + unknown number of other subunits, sequence analysis) [Leonard 2000]; 200000 Da [Leonard 2000]; 55400 Da (type I, sucrose density gradient centrifugation and gel filtration) [Safran 1991]; 198700 Da (type II, sucrose density gradient centrifugation and gel filtration) [Safran 1991]; 56000 Da (SDS-PAGE) [Goswami 1992]
pH optimum in Rattus sp.: 7.2 [Colquhoun 1984]; 8 [Visser 1980]; 6.5 [Ericksen 1981]; 7 [Orozco 1997, Molinero 1995]; 7-7.4 [Mori 1991]
pH range in Rattus sp.: 6.5-8 [Visser 1980]
Temperature optimum in Rattus sp.: 37 °C [Leonard 1981, Molinero 1995]
Thermal stability in Rattus sp.: 60 °C (inactivation after 30 min) [Ericksen 1981]; 4 °C (inactivation after 30 min) [Mori 1991]; 56 °C (inactivation after 30 min) [Mori 1991]
Stability in Rattus sp.: very short lifetime in vivo of isoenzyme type II (D2) from brain [Leonard 1990, Leonard 2000]; activity mostly lost during purification procedures, catalytic activity lost in detergent solution [Safran 1991, Goswami 1992]
Cloning in Rattus sp.: expression in Escherichia coli via phage lambda infection [Leonard 2000]; overexpression in rat astrocytes of 29 kD subunit with and without GFP-tag via adenovirus infection [Leonard 2000]; transcription in vitro, translation in Xenopus laevis oocytes [Sharifi 1992]; expression in JEG-3 cells, transient transfection [Berry 1991]; translation of purified rat RNA in Xenopus laevis oocytes [Garcia-Macias 1994]
Purification in Rattus sp.: isoenzyme type I and type II [Safran 1991]
Renaturation in Rattus sp.: partly reconstitution of activity of delipinated purified thyronine 5'-deiodinase from liver microsomes in soybean phospholipids [Goswami 1992]
Reaction and mechanism in vertebrata: 3,3',5-triiodo-L-thyronine + iodide + acceptor + H+ = L-thyroxine + reduced acceptor (isozyme type I, reaction mechanism, both 5-deiodinase isoforms and 5-deiodinase contain a selenocysteine residue at the active site) [Koehrle 2002]
Natural substrates and products in vertebrata: 3,3',5'-triiodo-L-thyronine + AH2 -> 3,3'-diiodo-L-thyronine + iodide + A + H+ (isozyme type I) [Koehrle 2002]; L-thyroxine + AH2 -> 3,3',5'-triiodo-L-thyronine + iodide + A + H+ (isozymes type II and I, production of 3,3',5-triiodo-L-thyronine; product: hormonally inactive) [Koehrle 2002]; L-thyroxine + AH2 -> 3,3',5-triiodo-L-thyronine + iodide + A + H+ (product: from microsomal enzyme complex, 3,3',5-triiodo-L-thyronine is thyromimetically active) [Koehrle 2002]
Substrates and products in vertebrata: 3,3',5'-triiodo-L-thyronine + AH2 -> 3,3'-diiodo-L-thyronine + iodide + A + H+ (isozyme type I, degradation of 3,3',5'-triiodo-L-thyronine; product: hormonally inactive) [Koehrle 2002]; L-thyroxine + AH2 -> 3,3',5-triiodo-L-thyronine + iodide + A + H+ (isozyme type II; product: hormonally active) [Koehrle 2002]
Cofactors in vertebrata: dithioerythritol (can be substituted by dithiothreitol, isozyme type II, 5-20 mM, isozyme type I, 2-5 mM) [Koehrle 2002]; dithiothreitol (can be substituted by dithioerythritol, isozyme type II, 5-20 mM, isozyme type I, 2-5 mM) [Koehrle 2002]; no activity with glutathione or thioredoxin in vivo, isozyme type I [Koehrle 2002]
Activators (+) in vertebrata: 3,3',5-triiodo-L-thyronine (induces isozyme type I) [Koehrle 2002]; atrial natriuretic protein (induces isozyme type II via cGMP) [Koehrle 2002]; beta-adrenergic agonists (stimulates isozyme type II) [Koehrle 2002]; C-type natriuretic protein (induces isozyme type II via cGMP) [Koehrle 2002]; cAMP (induces isozyme type I in thyroid gland only, induces isozyme type II) [Koehrle 2002]; fibroblast growth factor (induces isozymes type II, and I) [Koehrle 2002]; Nicotine (stimulates isozyme type II) [Koehrle 2002]; Phorbol esters (induce isozyme type II via protein kinase C) [Koehrle 2002]; retinoic acid (stimulates isozyme type I) [Koehrle 2002]; Se2+ (stimulates isozyme type I, absolutely required, isozymes of the deiodinase enzyme family are selenoproteins) [Koehrle 2002]; testosterone (stimulates isozyme type I in liver) [Koehrle 2002]; thyroid stimulating hormone (induces isozyme type I) [Koehrle 2002]
Inhibitors (-) in vertebrata: 3,3',5'-triiodo-L-thyronine (inhibits expression of isozyme type II) [Koehrle 2002]; aurothioglucose (isoyzme type I) [Koehrle 2002]; Ca2+ (inhibits expression of isozyme type I in thyroid gland) [Koehrle 2002]; dexamethasone (inhibits expression of isozyme type I) [Koehrle 2002]; iodoacetate (isozyme type I) [Koehrle 2002]; iopanoic acid (both isozyme type I and type II) [Koehrle 2002]; L-thyroxine (isozyme type II) [Koehrle 2002]; propylthiouracil (isozyme type I) [Koehrle 2002]
KM in vertebrata: review on enzyme isoforms type I and II and 5-deiodinase, type III [Koehrle 2002]
Specific activity in vertebrata: overview on assay methods [Koehrle 2002]
Localisation in vertebrata: endoplasmic reticulum (liver, smooth and rough, isozyme type I, at the cytosolic surface) [Koehrle 2002]; microsome [Koehrle 2002]; mitochondrion [Koehrle 2002]; subcellular localization of the different isozyme types in different tissues, overview [Koehrle 2002]; plasma membrane (at the inner leaflet of the basolateral plasma membrane, isozyme type I, kidney) [Koehrle 2002]
Source tissue in vertebrata: adipocyte (isozyme type II) [Koehrle 2002]; brain (isozyme type II) [Koehrle 2002]; brown adipose tissue (isozyme type II) [Koehrle 2002]; epithelium (of kidney, isozyme type I) [Koehrle 2002]; glial cell (isozyme type II) [Koehrle 2002]; harderian gland (isozyme type II vertebrata) [Koehrle 2002]; heart (isozyme type I) [Koehrle 2002]; kidney (isozyme type I) [Koehrle 2002]; liver (isozyme type I) [Koehrle 2002]; pineal gland (isozyme type II) [Koehrle 2002]; pituitary gland (anterior, isozyme type II, isozyme type I) [Koehrle 2002]; skin (isozyme type II) [Koehrle 2002]; tanycyte (isozyme type II) [Koehrle 2002]; thymus (isozyme type II) [Koehrle 2002]; thyroid gland (isozyme types I and II) [Koehrle 2002]
Temperature optimum in vertebrata: 37 °C (assay at) [Koehrle 2002]
Substrates and products in Crocodylus porosus: 3,3',5-triiodothyronine + AH2 -> 3,3'-diiodothyronine + iodide + A + H+ (rT3 ORD activity) [Shepherdley 2002]; L-thyroxine + AH2 -> 3,3',5-triiodothyronine + iodide + A + H+ (outer ring iodothyronine deiodinase activity, T4 ORD activity) [Shepherdley 2002]
Activators (+) in Crocodylus porosus: dithiothreitol (10 mM required) [Shepherdley 2002]; dithiothreitol (type II-like enzyme from liver microsomes: 15 mM required. Type II-like enzyme from gut and kidney microsomes: 20 mM required) [Shepherdley 2002]
Inhibitors (-) in Crocodylus porosus: no inhibition by propylthiouracil, type II-like enzyme [Shepherdley 2002]; propylthiouracil [Shepherdley 2002]
KM in Crocodylus porosus: 0.00256 mM for 3,3',5-triiodothyronine (type I-like activity in kidney microsomes) [Shepherdley 2002]; 0.005 mM for 3,3',5-triiodothyronine (type I-like activity in liver microsomes) [Shepherdley 2002]
Localisation in Crocodylus porosus: microsome [Shepherdley 2002]
Source tissue in Crocodylus porosus: gut (low type I-like activity, type II-like activity is the predominant activity) [Shepherdley 2002]; gut (type II-like activity is the predominant activity) [Shepherdley 2002]; kidney (type I-like activity) [Shepherdley 2002]; liver (low type II-like activity, type I-like activity is the predominant activity) [Shepherdley 2002]; liver (type I-like activity is the predominant activity) [Shepherdley 2002]; no type-II-like activity in kidney [Shepherdley 2002]
Temperature optimum in Crocodylus porosus: 25-30 °C (T4 ORD activity of type II-like enzyme from gut and kidney microsomes) [Shepherdley 2002]; 30-35 °C (rT3 ORD activity of type I-like enzýme) [Shepherdley 2002]; 30-35 °C (T4 ORD activity of type II-like enzyme from liver microsomes) [Shepherdley 2002]

Enzyme: EC 1.21.99.4: thyroxine 5'-deiodinase.
Names used in Mus musculus: type II iodothyronine deiodinase [Song 2000]; type 2 deiodinase [Ng 2009, Boelen 2009, Dentice 2010]; type 1 deiodinase [Boelen 2009]; DIO1 [Ohguchi 2008]; type 1 iodothyronine deiodinase [Ohguchi 2008]; type I iodothyronine 5'-deiodinase [Macek Jilkova 2010]; DIO2 [Wang 2010, Dentice 2010]; type 2 iodothyronine deiodinase [Wang 2010, Bassett 2010]; deiodinase [Piehl 2008]; Dio [Piehl 2008]
Protein in Rattus sp.: studied in [Goswami 1982, Leonard 1981, Colquhoun 1984, Ericksen 1981, Leonard 1990, Leonard 2000, Yu 2000, Sharifi 1992, Safran 1991, Berry 1991, Garcia-Macias 1994, Orozco 1997, Burmeister 1997, Mori 1991, Molinero 1995, Osuna 1993, Goswami 1992]; overview [Visser 1980]; Rattus norvegicus [Santini 1992a]
Names used in Rattus sp.: iodothyronine 5'-deiodinase (iodothyronine 5'-deiodinase type) [Visser 1980]; iodothyronine 5-deiodinase (iodothyronine 5-deiodinase type) [Visser 1980]; iodothyronine 5'-deiodinase (type II, no selenoprotein, induced by bt2cAMP and hydrocortisone (ED50 4nM)) [Leonard 1990, Leonard 2000, Sharifi 1992, Garcia-Macias 1994]; iodothyronine 5'-deiodinase (type I, selenoprotein, inducible by T3 (higher synthesis) and angiotensin II (positive chronotropic effect in myocard)) [Leonard 2000, Yu 2000, Sharifi 1992, Berry 1991, Mori 1991]; iodothyronine 5'-deiodinase (isoenzymes type I (D1) and type II (D2)) [Leonard 2000, Sharifi 1992, Safran 1991]; iodothyronine 5'-deiodinase [Orozco 1997]; iodothyronine inner ring monodeiodinase [Orozco 1997]; Iodothyronine 5'-monodeiodinase (isoenzyme type I) [Santini 1992a]
Protein in vertebrata: type I and type II enzyme isoforms [Koehrle 2002]
Protein in Crocodylus porosus: studied in [Shepherdley 2002]
Names used in Crocodylus porosus: type I-like deiodinase [Shepherdley 2002]; type II-like deiodinase [Shepherdley 2002]

References:
[Goswami 1982] Goswami, A.; Leonard, J.L.; Rosenberg, I.N. Inhibition by coumardin anticoagulants of enzymatic outer ring monodeiodination of iodothyronines (1982), Biochem. Biophys. Res. Commun., 104, 1231-1238.
[Leonard 1981] Leonard, J.L.; Rosenberg, I.N. Solubilization of a phospholipid-requiring enzyme, iodothyronine 5-deiodinase, from rat kidney membranes (1981), Biochim. Biophys. Acta, 659, 205-218.
[Colquhoun 1984] Colquhoun, E.Q.; Thomson, R.M. Lysosomal thyroid hormone 5-deiodinase (1984), FEBS Lett., 177, 221-226.
[Visser 1980] Visser, T.J. Deiodination of thyroid hormone and the role of glutathione (1980), Trends Biochem. Sci., 5, 222-224.
[Ericksen 1981] Ericksen, V.J.; Cavalieri, R.R.; Rosenberg, L.L. Phenolic and nonphenolic ring iodothyronine deiodinases from rat thyroid gland (1981), Endocrinology, 108, 1257-1264.
[Leonard 1990] Leonard, J.L.; Siegrist-Kaiser, C.A.; Zuckerman, C.J. Regulation of type II iodothyronine 5'-deiodinase by thyroid hormone (1990), J. Biol. Chem., 265, 940-946.
[Leonard 2000] Leonard, D.M.; Stachelek, S.J.; Safran, M.; Farwell, A.P.; Kowalik, T.F.; Leonard, J.L. Cloning, expression, and functional characterization of the substrate binding subunit of rat type II iodothyroine 5'-deiodinase (2000), J. Biol. Chem., 275, 25194-25201.
[Yu 2000] Yu, J.; Koenig, R.J. Regulation of hepatocyte thyroxine 5'-deiodinase by T3 and nuclear receptor coactivators as a model of the sick euthyroid syndrome (2000), J. Biol. Chem., 275, 38296-38301.
[Sharifi 1992] Sharifi, J.; St.Germain, D.L. The cDNA for the type I iodothyroine 5'-deiodinase encodes an enzyme manifesting both high KM and low KM activity (1992), J. Biol. Chem., 267, 12539-12544.
[Safran 1991] Safran, M.; Leonard, J.L. Comparison of the physicochemical properties of type I and type II iodothyroine 5'-deiodinase (1991), J. Biol. Chem., 266, 3233-3238.
[Berry 1991] Berry, M.J.; Kieffer, J.D.; Harney, J.W.; Larsen, P.R. Selenocysteine confers the biochemical properties charateristic of the type I iodothyronine deiodinase (1991), J. Biol. Chem., 266, 14155-14158.
[Garcia-Macias 1994] Garcia-Macias, J.F.; Molinero, P.; Guerrero, J.M.; Osuna, C. Expression of type II thyroxine 5'-deiodinase from rat harderian gland in Xenopus laevis oocytes (1994), FEBS Lett., 354, 110-112.
[Orozco 1997] Orozco, A.; Silva, J.E.; Valverde-R, C. Rainbow trout liver expresses two iodothyronine phenolic ring deiodinase pathways with the characteristics of mammalian types I and II 5'-deiodinases (1997), Endocrinology, 138, 254-258.
[Burmeister 1997] Burmeister, L.A.; Pachucki, J.; St.Germain, D.L. Thyroid hormones inhibit type 2 iodothyronine deiodinase in the rat cerebral cortex by both pre- and posttranslational mechanisms (1997), Endocrinology, 138, 5231-5237.
[Santini 1992a] Santini, F.; Chopra, I.J.; Hurd, R.E.; Chua Teco, G.N. A study of the characteristics of hepatic iodothyronine 5'-monodeiodinase in various vertebrate species (1992), Endocrinology, 131, 830-834.
[Mori 1991] Mori, Y.; Nishikawa, M.; Toyoda, N.; Yonemoto, T.; Matsubara, H.; Inada, M. Iodothyronine 5'-deiodinase activity in cultured rat myocardial cells: characteristics and effects of triiodothyronine and angiotensin II (1991), Endocrinology, 128, 3105-3112.
[Molinero 1995] Molinero, P.; Osuna, C.; Guerrero, J.M. Type II thyroxine 5'-deiodinase in the rat thymus (1995), J. Endocrinol., 146, 105-111.
[Osuna 1993] Osuna, C.; Orta, J.M.; Rubio, A.; Molinero, P.; Guerrero, J.M. Thyroxine type II 5'-deiodinase activity in pineal and harderian glands is enhanced by hypothyroidism but is independent of serum thyroxine concentrations during hyperthyroidism (1993), Int. J. Biochem., 25, 1041-1046.
[Goswami 1992] Goswami, A.; Rosenberg, I.N. Reconstitution of a purified and partially active low KM iodothyronine 5'-deiodinase with phospholipids (1992), Biochem. Int., 27, 257-263.
[Koehrle 2002] Koehrle, J. Iodothyronine deiodinases (2002), Methods Enzymol., 347, 125-167.
[Shepherdley 2002] Shepherdley, C.A.; Richardson, S.J.; Evans, B.K.; Kuehn, E.R.; Darras, V.M. Characterization of outer ring iodothyronine deiodinases in tissues of the saltwater crocodile (Crocodylus porosus) (2002), Gen. Comp. Endocrinol., 125, 387-398.
[Song 2000] Song, S.; Sorimachi, K.; Adachi, K.; Oka, T. Biochemical and molecular biological evidence for the presence of type II iodothyronine deiodinase in mouse mammary gland (2000), Mol. Cell. Endocrinol., 160, 173-181.
[Ng 2009] Ng, L.; Hernandez, A.; He, W.; Ren, T.; Srinivas, M.; Ma, M.; Galton, V.A.; St Germain, D.L.; Forrest, D. A protective role for type 3 deiodinase, a thyroid hormone-inactivating enzyme, in cochlear development and auditory function (2009), Endocrinology, 150, 1952-1960.
[Boelen 2009] Boelen, A.; Kwakkel, J.; Wieland, C.W.; St Germain, D.L.; Fliers, E.; Hernandez, A. Impaired bacterial clearance in type 3 deiodinase-deficient mice infected with Streptococcus pneumoniae (2009), Endocrinology, 150, 1984-1990.
[Ohguchi 2008] Ohguchi, H.; Tanaka, T.; Uchida, A.; Magoori, K.; Kudo, H.; Kim, I.; Daigo, K.; Sakakibara, I.; Okamura, M.; Harigae, H.; Sasaki, T.; Osborne, T.F.; Gonzalez, F.J.; Hamakubo, T.; Kodama, T.; Sakai, J. Hepatocyte nuclear factor 4alpha contributes to thyroid hormone homeostasis by cooperatively regulating the type 1 iodothyronine deiodinase gene with GATA4 and Kruppel-like transcription factor 9 (2008), Mol. Cell. Biol., 28, 3917-3931.
[Macek Jilkova 2010] Macek Jilkova, Z.; Pavelka, S.; Flachs, P.; Hensler, M.; Kus, V.; Kopecky, J. Modulation of type I iodothyronine 5-deiodinase activity in white adipose tissue by nutrition: possible involvement of leptin (2010), Physiol. Res., 59, 561-569.
[Wang 2010] Wang, Y.Y.; Morimoto, S.; Du, C.K.; Lu, Q.W.; Zhan, D.Y.; Tsutsumi, T.; Ide, T.; Miwa, Y.; Takahashi-Yanaga, F.; Sasaguri, T. Up-regulation of type 2 iodothyronine deiodinase in dilated cardiomyopathy (2010), Cardiovasc. Res., 87, 636-646.
[Dentice 2010] Dentice, M.; Marsili, A.; Ambrosio, R.; Guardiola, O.; Sibilio, A.; Paik, J.H.; Minchiotti, G.; DePinho, R.A.; Fenzi, G.; Larsen, P.R.; Salvatore, D. The FoxO3/type 2 deiodinase pathway is required for normal mouse myogenesis and muscle regeneration (2010), J. Clin. Invest., 120, 4021-4030.
[Bassett 2010] Bassett, J.H.; Boyde, A.; Howell, P.G.; Bassett, R.H.; Galliford, T.M.; Archanco, M.; Evans, H.; Lawson, M.A.; Croucher, P.; St Germain, D.L.; Galton, V.A.; Williams, G.R. Optimal bone strength and mineralization requires the type 2 iodothyronine deiodinase in osteoblasts (2010), Proc. Natl. Acad. Sci. USA, 107, 7604-7609.
[Piehl 2008] Piehl, S.; Heberer, T.; Balizs, G.; Scanlan, T.S.; Kohrle, J. Development of a validated liquid chromatography/tandem mass spectrometry method for the distinction of thyronine and thyronamine constitutional isomers and for the identification of new deiodinase substrates (2008), Rapid Commun. Mass Spectrom., 22, 3286-3296.
[Ramadan 2011] Ramadan, W.; Marsili, A.; Huang, S.; Larsen, P.R.; Silva, J.E. Type-2 iodothyronine 5-deiodinase in skeletal muscle of C57BL/6 mice. I. Identity, subcellular localization, and characterization (2011), Endocrinology, 152, 3082-3092.
[Barca-Mayo 2011] Barca-Mayo, O.; Liao, X.H.; DiCosmo, C.; Dumitrescu, A.; Moreno-Vinasco, L.; Wade, M.S.; Sammani, S.; Mirzapoiazova, T.; Garcia, J.G.; Refetoff, S.; Weiss, R.E. Role of type 2 deiodinase in response to acute lung injury (ALI) in mice (2011), Proc. Natl. Acad. Sci. USA, 108, E1321-E1329.